Tlr6 (MGI:MGI:1341296)
Organism: Mus musculus
Type: Gene Ontology causal activity model

Annotated activities:
- Tlr6 has diacyl lipopeptide binding [direct assay: PMID 19931471]
- Tlr6 acts causally upstream of or within cellular response to diacyl bacterial lipopeptide [sequence orthology: GO_REF:0000008]
- Tlr6 acts causally upstream of or within detection of diacyl bacterial lipopeptide [sequence orthology: GO_REF:0000008]
- Tlr6 acts causally upstream of or within positive regulation of canonical NF-kappaB signal transduction [sequence orthology: GO_REF:0000008]
- Tlr6 acts causally upstream of or within positive regulation of JUN kinase activity [sequence orthology: GO_REF:0000008]
- Tlr6 has protein binding; input Tlr2 [physical interaction: PMID 19931471]
Other statements:
- Tlr6 (part of Toll-like receptor 2-Toll-like receptor 6 protein complex) [direct assay: PMID 19931471]